Organism: Homo sapiens

Regulation collected from pathway and interaction resources:
- E2F4 (Transcription factor E2F4) regulates transcription of [this gene product] [HTRIdb; PMID 17531812]
- Binding partners, no direction known: ABL1 [DOMINO, SPIKE; PMID 17474147]; FYN [DOMINO, SPIKE; PMID 17474147]; NCK1 [DOMINO, SPIKE; PMID 17474147]

Intercellular roles and location: adhesion, cell surface, intracellular, plasma membrane transmembrane, receptor, transmembrane

Target: SCARF2
Identifier: Q96GP6
Protein name: Scavenger receptor class F member 2